The σS degradative pathway in E
Structural basis for inhibition of a response regulator of σS stability by a ClpXP antiadaptor. Victoria Dorich, et al. Genes Dev. 2019 Jun 1;33(11-12):718-732. PMC6546054, F1

The σS degradative pathway in E. coli. (A) Under active growth, σS (blue) is loaded by adaptor RssB (pink) onto ClpXP (gray) for rapid degradation. Exposure to stress signals induces the production of unrelated antiadaptor proteins (IraP, IraM, and IraD; green), which inhibit RssB and block σS degradation. RssB phosphorylation (red circle) enhances interactions with σS but is not an absolute requirement for regulated turnover (; ), consistent with a conformational equilibrium model in which RssB can assume the “on” conformation even in the absence of phosphorylation. RssB oligomerization has not been incorporated into this mechanistic scheme, and the role of desphosphoryation in promoting RssB recycling remains unaddressed. “N” and “C” indicate the NTD (receiver domain) and CTD (effector domain) of RssB, respectively. (B) Crystal structure of the RssB-like protein from Pseudomonas aeruginosa (Protein Data Bank [PDB] ID 3EQ2).
